A compound

Properties:
* Formula: C22H30O4
* Exact mass: 358.2144
* Mol weight: 358.47

Reactions:
* Cannabigerolate + Oxygen <=> this compound + Hydrogen peroxide (R12101, EC 1.21.3.7)
* this compound <=> Dronabinol + CO2 (R12102)

Pathways:
* Biosynthesis of various plant secondary metabolites (map00999)
* Metabolic pathways (map01100)
* Biosynthesis of secondary metabolites (map01110)

Modules:
* Cannabidiol biosynthesis, malonyl-CoA => cannabidiol/dronabinol (M00894)

Classification:
* Lipids > PK  Polyketides > PK13 Aromatic polyketides > PK1312 Other aromatic polyketides

This compound is Delta9-Tetrahydrocannabinolate.
KEGG compound C21903
